Events in order:
1. Molecular initiating event: Inhibition, Mitochondrial Electron Transport Chain Complexes [molecular level]
2. Key event: Increase, Mitochondrial dysfunction [cellular level]
3. Key event: Mitochondrial ATP production, decreased [cellular level]
4. Key event: Decrease, Cardiac contractility [organ level]
5. Adverse outcome: Decrease Left Ventricular function [organ level]

Causal links:
- Inhibition, Mitochondrial Electron Transport Chain Complexes -> Increase, Mitochondrial dysfunction (adjacent)
- Increase, Mitochondrial dysfunction -> Mitochondrial ATP production, decreased (adjacent)
- Mitochondrial ATP production, decreased -> Decrease, Cardiac contractility (adjacent)
- Decrease, Cardiac contractility -> Decrease Left Ventricular function (adjacent)

Name: Mitochondrial complexes inhibition leading to heart failure via decreased ATP production
Adverse outcome pathway 480, AOP-Wiki. Short name: Mitochondrial complexes inhibition leading to heart failure II
OECD status: Under Development

Known modulating factors:
Modulating Factor (MF) | Influence or Outcome | KER(s) involved
| |